a [2-Cys peroxiredoxin] with a disulfide bond (cpd48704) in ModelSEED biochemistry

formula C10H13N4O4R4S2, charge 1; SMILES *[NH2+][C@H]1CSSC[C@@H](C(*)=O)NC(=O)[C@H](*)NC(=O)[C@H](*)NC1=O

MetaCyc Cys2-Peroxiredoxin-Disulfide

Formed in:
- a [2-Cys peroxiredoxin] with hydroxylated L-cysteine <=> H2O + a [2-Cys peroxiredoxin] with a disulfide bond (rxn58433)
Consumed in:
- Red-Glutaredoxins + a [2-Cys peroxiredoxin] with a disulfide bond <=> Ox-Glutaredoxins + a [2-Cys peroxiredoxin] with reduced L-cysteine residues (rxn57370)
- Dihydro-Lipoyl-Proteins + a [2-Cys peroxiredoxin] with a disulfide bond <=> Lipoyl-Protein-N6-lipoyllysine + a [2-Cys peroxiredoxin] with reduced L-cysteine residues (rxn57652)
- Red-Thioredoxin + a [2-Cys peroxiredoxin] with a disulfide bond <=> Ox-Thioredoxin + a [2-Cys peroxiredoxin] with reduced L-cysteine residues (rxn58056)
- a [2-Cys peroxiredoxin] with a disulfide bond + a reduced [peroxiredoxin disulfide reductase] <=> an oxidized [peroxiredoxin disulfide reductase] + a [2-Cys peroxiredoxin] with reduced L-cysteine residues (rxn58855)